RHEA:58892: omega-hydroxy-beta-dihydromenaquinone-9 sulfotransferase

Enzyme classification: EC 2.8.2.40, omega-hydroxy-beta-dihydromenaquinone-9 sulfotransferase
Equation: omega-hydroxy-beta-dihydromenaquinone-9 + 3'-phosphoadenylyl sulfate = omega-sulfo-beta-dihydromenaquinone-9 + adenosine 3',5'-bisphosphate + H(+)
Left side:
- omega-hydroxy-beta-dihydromenaquinone-9 [ω-hydroxy-β-dihydromenaquinone-9]: CHEBI:140189; formula C56H82O3, charge 0; SMILES CC1=C(C/C=C(\C)CCCC(C)CC/C=C(\C)CC/C=C(\C)CC/C=C(\C)CC/C=C(\C)CC/C=C(\C)CC/C=C(\C)CC/C=C(\C)CO)C(=O)c2ccccc2C1=O
- 3'-phosphoadenylyl sulfate [3'-phosphonato-5'-adenylyl sulfate(4−)]: CHEBI:58339; formula C10H11N5O13P2S, charge -4; SMILES Nc1ncnc2c1ncn2[C@@H]1O[C@H](COP(=O)([O-])OS(=O)(=O)[O-])[C@@H](OP(=O)([O-])[O-])[C@H]1O
Right side:
- omega-sulfo-beta-dihydromenaquinone-9 [ω-sulfo-β-dihydromenaquinone-9]: CHEBI:142861; formula C56H81O6S, charge -1; SMILES CC1=C(C/C=C(\C)CCCC(C)CC/C=C(\C)CC/C=C(\C)CC/C=C(\C)CC/C=C(\C)CC/C=C(\C)CC/C=C(\C)CC/C=C(\C)COS(=O)(=O)[O-])C(=O)c2ccccc2C1=O
- adenosine 3',5'-bisphosphate [adenosine 3',5'-bismonophosphate(4−)]: CHEBI:58343; formula C10H11N5O10P2, charge -4; SMILES Nc1ncnc2c1ncn2[C@@H]1O[C@H](COP(=O)([O-])[O-])[C@@H](OP(=O)([O-])[O-])[C@H]1O
- H(+) [hydron]: CHEBI:15378; formula H, charge 1; SMILES [H+]
Reaction SMILES (left to right): C/C1=C(\C/C=C(\C)CCCC(C)CC/C=C(\C)CC/C=C(\C)CC/C=C(\C)CC/C=C(\C)CC/C=C(\C)CC/C=C(\C)CC/C=C(\C)CO)C(=O)C2=CC=CC=C2C1=O.NC1=NC=NC2=C1N=CN2[C@@H]1O[C@H](COP(=O)([O-])OS(=O)(=O)[O-])[C@@H](OP(=O)([O-])[O-])[C@H]1O>>C/C1=C(\C/C=C(\C)CCCC(C)CC/C=C(\C)CC/C=C(\C)CC/C=C(\C)CC/C=C(\C)CC/C=C(\C)CC/C=C(\C)CC/C=C(\C)COS(=O)(=O)[O-])C(=O)C2=CC=CC=C2C1=O.NC1=NC=NC2=C1N=CN2[C@@H]1O[C@H](COP(=O)([O-])[O-])[C@@H](OP(=O)([O-])[O-])[C@H]1O.[H+]
Status: approved, chemically balanced.
Cross-references: MetaCyc RXN-16854; KEGG R12794

Enzymes curated in Swiss-Prot (3 proteins, 3 organisms):
- Mycobacterium tuberculosis (strain ATCC 25618 / H37Rv): stf3, Omega-hydroxy-beta-dihydromenaquinone-9 sulfotransferase Stf3 (P9WLG1; physiological direction left-to-right; experimental; PMID:16537518, PMID:18928249)
- Mycobacterium bovis (strain ATCC BAA-935 / AF2122/97): stf3, Omega-hydroxy-beta-dihydromenaquinone-9 sulfotransferase Stf3 (P64964; physiological direction left-to-right; by similarity)
- Mycobacterium tuberculosis (strain CDC 1551 / Oshkosh): stf3, Omega-hydroxy-beta-dihydromenaquinone-9 sulfotransferase Stf3 (P9WLG0; physiological direction left-to-right; by similarity)

Literature: PMID:18928249, PMID:16537518
